# Methicillin resistance
KEGG module M00625
Class: Signature modules > Gene set > Drug resistance

## Required orthologs, block by block
1) methicillin resistance protein (mecR1, K02547)
2) BlaI family transcriptional regulator, methicillin resistance regulatory protein (mecI, K02546)
3) penicillin-binding protein 2 prime (mecA, K02545)

## Logical definition
K02547 K02546 K02545

## Organisms with the complete set
22 genomes: Bacteria 22
Including Staphylococcus aureus subsp. aureus N315 (MRSA/VSSA), Staphylococcus aureus subsp. aureus Mu50 (MRSA/VISA), Staphylococcus aureus subsp. aureus Mu3 (MRSA/hetero-VISA), Staphylococcus aureus subsp. aureus JH1 (MRSA/VSSA), Staphylococcus aureus subsp. aureus JH9 (MRSA/VISA), Staphylococcus aureus subsp. aureus MRSA252 (MRSA)

## Pathways
beta-Lactam resistance (map01501)

## References
Johnson JW et al. Bacterial cell-wall recycling. Ann N Y Acad Sci 1277:54-75 (2013) doi:10.1111/j.1749-6632.2012.06813.x
Zapun A et al. Penicillin-binding proteins and beta-lactam resistance. FEMS Microbiol Rev 32:361-85 (2008) doi:10.1111/j.1574-6976.2007.00095.x
